Curated chemical-gene interactions, Comparative Toxicogenomics Database
Organism: Rattus norvegicus

The compound results in decreased activity of protein:
- G6pd, Pgd (PMID 28665548)
- Ache (PMID 2303807)

The compound results in decreased expression of mRNA:
- Casr, Pth (PMID 16316325)
- Tfrc (PMID 9504407)

The compound results in increased activity of protein:
- Ache (PMID 2303807)

The compound results in decreased secretion of protein:
- Pth (PMID 16316325)

Interactions in context:
- Calcium affects the reaction [the compound results in decreased expression of PTH mRNA] (PMID 16316325)
- Calcium affects the reaction [the compound results in decreased secretion of PTH protein] (PMID 16316325)

Compound: Aluminum Compounds (MeSH D017607)
